Simplified pathway for the synthesis of the GPI-core (based on Cardoso et al., )
Discovery and Genetic Validation of Chemotherapeutic Targets for Chagas' Disease. Juan Felipe Osorio-Méndez, et al. Front Cell Infect Microbiol. 2018;8:439. PMC6330712, F3

Simplified pathway for the synthesis of the GPI-core (based on Cardoso et al., ). Gene names are annotated with bold letters, followed by their current annotation in the TriTrypDB. In brackets are the T. cruzi locus identifiers of complete genes, followed by the haplotype to which they belong (P = Non-Esmeraldo; S = Esmeraldo). Sequences that have been identified as incomplete or pseudogenes are not included. Because the T. cruzi CL Brener sequences for GPI13 are incomplete for both haplotypes (TcCLB.503979.10-P and TcCLB.507667.11-S), the ID for the complete GPI13 gene for the T. cruzi Dm28c is used. Similarly, for the choline/ethanolamine kinase 2, for which both CL-Brener alleles encode for pseudogenes (TcCLB.487739.20-P; TcCLB.508805.30-S/TcCLB.511181.160-S) and therefore the full sequence from the T. cruzi Dm28c strain is used. Sequences classified as highly druggable (druggability index >0.7) according to the Target-Pathogen database (http://target.sbg.qb.fcen.uba.ar/patho/) are shown with green letters. Known drug classes that block enzymes within this pathway are identified by yellow boxes with blue letters. With a red box are highlighted the enzymes known to be essential in T. cruzi, and in orange boxes are highlighted enzymes that are essential in other trypanosomes. Enzymes that have been genetically manipulated to evaluate their potential role as therapeutic targets in T. cruzi (§), T. brucei (*), or Leishmania (♯) have been annotated with a symbol.

Automatic matches of the figure's words to Homo sapiens gene names (unchecked): PIGH, DPM2, DPM1, GPI, ECT
